L-histidine degradation II (MetaCyc pathway)

5 reactions in ModelSEED biochemistry, ordered through shared intermediates.

1. L-Histidine <=> NH3 + Urocanate
  L-histidine ammonia-lyase (urocanate-forming), rxn00867; EC 4.3.1.3; dG'0 1.7 +/- 1.4 kcal/mol (openTECR)
2. 4-Imidazolone-5-propanoate <=> H2O + Urocanate
  4,5-Dihydro-4-oxo-5-imidazolepropanoate hydro-lyase, rxn02085; EC 4.2.1.49; dG'0 2.4 +/- 0.3 kcal/mol (openTECR)
3. H2O + 4-Imidazolone-5-propanoate => N-Formimino-L-glutamate
  4-imidazolone-5-propanoate amidohydrolase, rxn01642; EC 3.5.2.7
4. H2O + N-Formimino-L-glutamate => NH3 + N-formyl-L-glutamate
  N-formimidoyl-L-glutamate iminohydrolase, rxn19728; EC 3.5.3.13
5. H2O + N-formyl-L-glutamate => L-Glutamate + Formate
  beta-citryl-L-glutamate hydrolase, rxn20235; EC 3.5.1.68

Classes: L-histidine Degradation; Proteinogenic Amino Acid Degradation; Amino Acid Degradation; Degradation/Utilization/Assimilation